Immunoglobulin G4-related disease (IgG4-RD) and immune pathways to therapy. Naïve B cells are activated by exposure to antigens
Deciphering the biology of IgG4-related disease: specific antigens and disease?. Debashis Haldar, et al. Gut. 2018 Apr;67(4):602-605. PMC6058063, Figure 1

Immunoglobulin G4-related disease (IgG4-RD) and immune pathways to therapy. Naïve B cells are activated by exposure to antigens. In tertiary lymph nodes or in tertiary lymphoid tissue within an affected tissue, T follicular helper (Tfh) cells help B cells differentiate into antibody secreting cells. Interleukins (IL) 4, 10 and 21 are critical to B-cell affinity maturation, class switching and clonal expansion. At the site of disease, B cells are thought to interact with cytolytic T cells by the mutual expression of signalling lymphocytic activation molecule 7 (SLAM7). These effector T cells secrete profibrogenic cytokines that may be critical to subsequent storiform fibrosis, and cytolytic enzymes. The exact nature of the B cell to cytotoxic T cell interaction is still unclear. Therapy targeting CD20 (rituximab) leads to a reduction of plasmablasts as a consequence of killing their parent cells; plasmablasts do not express CD20. XmAb587 1 is a monoclonal antibody therapy that targets CD19 and enhances FcγRIIb-mediated inhibition—a receptor that inhibits B-cell function. A phase II trial examining the effect of XmAb5871 in IgG4-RD has completed enrolment. Elotuzumab leads to SLAM7-induced antibody directed cellular cytotoxicity in multiple myeloma. The utility of elotuzumab in IgG4-RD is currently only theoretical. Other therapies that may interfere with the pathogenic process are beyond the scope of this article, but could include therapy targeting the BAFF APRIL pathway (belimumab, atacicept); BAFF is critical for B-cell survival. Ag, antigen; APRIL, a proliferation-inducing ligand; BAFF, B-cell activating factor; BCR, B-cell receptor; CXCR5, chemokine receptor type 5; MHC, major histocompatibility complex; TCR, T cell receptor.

Text mining of the figure suggests these Homo sapiens genes: BCR, IL10, IL21, IL21R, CD40, CD19, CD80, CD27, CD38, CD4
